# WRKY transcription factor group IIa/b
KEGG ortholog K28580
Symbol: WRKY_IIa_b

Genes in model organisms
  Arabidopsis thaliana (thale cress): WRKY61, WRKY6, WRKY9, WRKY36, WRKY40, WRKY60, WRKY47, WRKY42, WRKY31, WRKY18, WRKY72
  Oryza sativa japonica (Japanese rice): 107276051, 107276141, 107276380, 107278717, 4325657, 4326760, OsWRKY71, 4330864, 4341678, OsJ_29378, OsJ_29379, 9272222
